E3 ubiquitin ligase: NAM7 (ATP-dependent RNA helicase NAM7)
Species: Saccharomyces cerevisiae
Database: UbiBrowser, known E3 ligase substrates
Description: E3 family: Other

Substrates (1):
- NAM7 (ATP-dependent RNA helicase NAM7): PMID 22199232
